Automatic matches of the figure's words to Homo sapiens gene names (unchecked): ARFIP2, FASTK, FOXD3-AS1, B3GALNT1, B3GNT2, QTGAL

Caption: An overview of the main mechanisms of antifungal resistance in C. glabrata. The left-hand side panel (a) displays the main mechanism of polyene resistance in C. glabrata, where mutations in genes involved in the ergosterol biosynthesis pathway result in ergosterol depletion and increase transcription of alternate sterols which polyenes such as AmpB cannot bind, resulting in resistance. The middle panel (b) depicts the main mechanism of azole resistance in C. glabrata. Gain-of-function (GoF) mutations in PDR1 (PDR1+) result in enhanced transcription of its encoded transcription factor Pdr1p, resulting in downstream upregulation of genes which encode efflux pumps which subsequently reduce intracellular azole accumulation. The right-hand side panel (c) describes the main mechanism of echinocandin resistance in C. glabrata. Mutations in the genes FKS1 and/or FKS2 result in changes in the structural confirmation of the encoded enzyme β-1,3-glucan synthase, meaning echinocandins can no longer bind and the enzyme can continue to participate in β-glucan synthesis [2730,81, 82]
Paper: Galleria mellonella as a versatile model for investigating Candida glabrata virulence and antifungal resistance. Charlie J. D. Holt, et al. J Med Microbiol. 2026;75(2). PMC12916062, F2
Pathway figure: Galleria mellonella as a versatile model for investigating Candida glabrata virulence and antifungal resistance
